Curated chemical-gene interactions, Comparative Toxicogenomics Database
Organism: Rattus norvegicus

The compound results in increased expression of mRNA:
- Il6, Nos2, Tnf (PMID 15135310)

The compound results in decreased activity of protein:
- Trpm4 (PMID 16966582)

Interactions in context:
- [the compound results in decreased abundance of Cyclic AMP] which results in decreased expression of CGA mRNA (PMID 8404651)
- [the compound results in decreased abundance of Cyclic AMP] which results in decreased expression of FSHB mRNA (PMID 8404651)
- the compound inhibits the reaction [3,5-dihydroxyphenylglycine results in increased activity of GRM1 protein] (PMID 14622174)
- the compound inhibits the reaction [[3,5-dihydroxyphenylglycine results in increased activity of GRM1 protein] which results in increased abundance of Calcium] (PMID 14622174)
- [the compound results in decreased abundance of Cyclic AMP] which results in decreased expression of LHB mRNA (PMID 8404651)
- the compound inhibits the reaction [1-oleoyl-2-acetoyl-sn-glycerol promotes the reaction [TRPC6 protein results in increased uptake of Calcium]] (PMID 11535132)
- the compound inhibits the reaction [1-oleoyl-2-acetoyl-sn-glycerol promotes the reaction [TRPC6 protein results in increased uptake of Manganese]] (PMID 11535132)
- the compound inhibits the reaction [Adenosine Diphosphate Ribose promotes the reaction [TRPM2 protein results in increased transport of Calcium]] (PMID 21900507)

Effects on cell and tissue processes:
- the compound inhibits the reaction [Thiram results in increased calcium ion import into cytosol], in PC12 Cells (PMID 12782107)
- the compound inhibits the reaction [Ziram results in increased calcium ion import into cytosol], in PC12 Cells (PMID 12782107)
- the compound affects membrane depolarization, in Brain, Neurons (PMID 28713246)
- the compound affects monoatomic cation channel activity, in Cerebral Arteries, Myocytes, Smooth Muscle (PMID 22153976)
- the compound affects monoatomic cation channel activity, in Cerebral Arteries, Myocytes, Smooth Muscle, Cells, Cultured (PMID 20427713)
- the compound affects regulation of synaptic activity, in Embryo, Mammalian, Spinal Cord (PMID 32410961)

Compound: Flufenamic Acid (MeSH D005439)
